# nuclear pore complex protein Nup133
KEGG ortholog K14300
Symbol: NUP133

Pathways:
* Nucleocytoplasmic transport (map03013)
* Amyotrophic lateral sclerosis (map05014)

Diseases:
* Nephrotic syndrome (H01657)
* Galloway-Mowat syndrome (H01722)

Functional classification:
* KEGG Orthology (KO) > Brite Hierarchies > Protein families: genetic information processing > Messenger RNA biogenesis
* KEGG Orthology (KO) > Brite Hierarchies > Protein families: genetic information processing > Chromosome and associated proteins
* Messenger RNA biogenesis > Eukaryotic type > mRNA surveillance and transport factors > Transport factors > Nuclear pore complex
* Chromosome and associated proteins > Eukaryotic type > Centrosome formation proteins > Spindle formation proteins

Genes in model organisms:
* Homo sapiens (human): NUP133
* Mus musculus (house mouse): Nup133
* Drosophila melanogaster (fruit fly): Nup133
* Caenorhabditis elegans (nematode): npp-15
* Saccharomyces cerevisiae (budding yeast): NUP133
* Arabidopsis thaliana (thale cress): AT2G05120
* Rattus norvegicus (rat): Nup133
* Danio rerio (zebrafish): nup133
* Schizosaccharomyces pombe (fission yeast): nup132
* Oryza sativa japonica (Japanese rice): 4332118

Cross-references:
* GO: 0005487 0017056
* TC: 1.I.1.1

References:
* Loiodice I et al. The entire Nup107-160 complex, including three new members, is targeted as one entity to kinetochores in mitosis. Mol Biol Cell 15:3333-44 (2004) doi:10.1091/mbc.E03-12-0878
* Vasu S et al. Novel vertebrate nucleoporins Nup133 and Nup160 play a role in mRNA export. J Cell Biol 155:339-54 (2001) doi:10.1083/jcb.200108007
